UdhR regulon
Burkholderia vietnamiensis G4, RegPrecise 3

Biological process: Glucuronate utilization; Galacturonate utilization
Regulator family: LacI
Regulator locus tag: Bcep1808_3988
Regulog: UdhR - Burkholderia
Regulator type: Transcription factor
Size: 3 genes in 3 operons
Method: comparative genomics reconstruction; positions are relative to the first gene's start codon

Regulated operons:
- exuT. Sites: TTGGAAAAACGTTTTCCA at -143 (score 4.6); TGGAAAAACGTTTTCCAC at -142 (score 6.1). Genes: exuT (Bcep1808_3987): Hexuronate transporter, MFS superfamily.
- udhR. Site: CCGGAAAACGTTTTCCAA at -157 (score 6.2). Genes: udhR (Bcep1808_3988): Transcriptional regulator for hexuronate utilization, LacI family.
- udh. Site: TTGGAAAACGTTTTCCGG at -87 (score 6.2). Genes: udh (Bcep1808_3989): Uronate dehydrogenase (EC 1.1.1.203).
